MNXR186576: reaction in the MetaNetX namespace

Reaction: GDP + CPD-8594 = GDP-beta-L-fucose + beta-D-Galactosyl-1,4-N-acetyl-D-glucosaminyl-glycoprotein
Not balanced or not checked.
Compounds:
- GDP (MNXM1103285; chebi:58189), C10H12N5O11P2, charge -3, SMILES NC1=NC2=C(N=CN2[C@@H]2O[C@H](COP(=O)([O-])OP(=O)([O-])[O-])[C@@H](O)[C@H]2O)C(=O)N1
- CPD-8594 (MNXM507071; seedM:cpd25354), C20H34NO15*, charge 0, SMILES [*]O[C@@H]1O[C@H](CO)[C@@H](O[C@@H]2O[C@H](CO)[C@H](O)[C@H](O)[C@H]2O)[C@H](O[C@@H]2O[C@@H](C)[C@@H](O)[C@@H](O)[C@@H]2O)[C@H]1NC(C)=O
- GDP-beta-L-fucose (MNXM1364176; chebi:57273), C16H23N5O15P2, charge -2, SMILES C[C@@H]1O[C@H](OP(=O)([O-])OP(=O)([O-])OC[C@H]2O[C@@H](N3C=NC4=C3N=C(N)NC4=O)[C@H](O)[C@@H]2O)[C@@H](O)[C@H](O)[C@@H]1O
- beta-D-Galactosyl-1,4-N-acetyl-D-glucosaminyl-glycoprotein (MNXM1417; keggC:C04791), C14H24NO11*, charge 0, SMILES [*]O[C@@H]1O[C@H](CO)[C@@H](O[C@@H]2O[C@H](CO)[C@H](O)[C@H](O)[C@H]2O)[C@H](O)[C@H]1NC(C)=O

The same reaction in each source database:
- ModelSEED rxn45912: beta-D-Galactosyl-1,4-N-acetyl-D-glucosaminyl-glycoprotein + GDP-beta-L-fucose = GDP + CPD-8594
